Eci1, enoyl-Coenzyme A delta isomerase 1 (Mus musculus)
=======================================================

Lipid-related gene in the LIPID MAPS Proteome Database (LMP002673). Gene ID 13177. UniProt P42125.

Synonyms: Dci; eci
Alternate names: enoyl-CoA delta isomerase 1, mitochondrial; dodecenoyl-CoA isomerase; D3,D2-enoyl-CoA isomerase; 3,2 trans-enoyl-Coenyme A isomerase; delta(3),Delta(2)-enoyl-CoA isomerase; 3,2-trans-enoyl-CoA isomerase, mitochondrial; dodecenoyl-Coenzyme A delta isomerase (3,2 trans-enoyl-Coenyme A isomerase)
Map Location: 17 A3.3 17
EC Number: 5.3.3.8
Catalytic Activity: (3Z)-dodec-3-enoyl-CoA = (2E)-dodec-2-enoyl- CoA.
Function: Able to isomerize both 3-cis and 3-trans double bonds into the 2-trans form in a range of enoyl-CoA species.
Pathway: Lipid metabolism; fatty acid beta-oxidation.
Similarity: Belongs to the enoyl-CoA hydratase/isomerase family. {ECO:0000305}.
Subcellular Location: Mitochondrion matrix.
Subunit: Homotrimer. {ECO:0000250}.
KEGG pathways: Fatty acid degradation
Reactome pathways: mitochondrial fatty acid beta-oxidation of unsaturated fatty acids
GO function: dodecenoyl-CoA delta-isomerase activity (IDA)
GO process: fatty acid beta-oxidation (IMP)
GO component: extracellular vesicular exosome (IEA); mitochondrial inner membrane (IDA); mitochondrion (IDA)
Domains: ClpP/crotonase-like domain; Crotonase_core_superfam; Enoyl-CoA hydratase/isomerase, conserved site